MNXR193121: reaction in the MetaNetX namespace

Reaction: (Araf)51(Galf)30-Rha-GlcNAc-P-P-C50 (MNXM1136039) + 3 trans,octa-cis-decaprenyl phosphate (MNXM1371455) = 3 trans,octa-cis-decaprenylphospho-beta-D-arabinofuranose (MNXM1372587) + (Araf)48(Galf)30-Rha-GlcNAc-P-P-C50 (MNXM727397)
Not balanced or not checked.
Compounds:
- (Araf)51(Galf)30-Rha-GlcNAc-P-P-C50 (MNXM1136039; metacycM:CPD-23319), C519H842NO386P2, charge -3, SMILES C/C=C(/C)CC/C=C(/C)CC/C=C(/C)CC/C=C(/C)CC/C=C(/C)CC/C=C(/C)CC/C=C(/C)CC/C=C(/C)CC/C=C(\C)CC/C=C(\C)COP(=O)([O-])OP(=O)(O)O[C@@H]1O[C@H](CO)[C@@H](O[C@@H]2O[C@@H](C)[C@H](O[C@@H]3OC([C@@H](CO)O[C@@H]4OC([C@H](O)CO[C@@H]5OC([C@@H](CO)O[C@@H]6OC([C@@H](CO[C@@H]7OC([C@@H](CO)O[C@@H]8OC([C@@H](CO[C@@H]9OC([C@@H](CO)O[C@@H]%10OC([C@@H](CO[C@@H]%11OC([C@@H](CO)O[C@@H]%12OC([C@H](O)CO[C@@H]%13OC([C@@H](CO)OC%14=C([O-])[C@@H](O)C([C@H](O)CO[C@@H]%15OC([C@@H](CO)O[C@@H]%16OC([C@H](O)CO[C@@H]%17OC([C@@H](CO)O[C@@H]%18OC([C@H](O)CO[C@@H]%19OC([C@@H](CO)O[C@@H]%20OC([C@H](O)CO[C@@H]%21OC([C@H](CO)O[C@@H]%22OC([C@H](O)CO[C@@H]%23OC([C@@H](CO)O[C@@H]%24OC([C@H](O)CO[C@@H]%25OC([C@@H](CO)O[C@@H]%26OC([C@H](O)CO[C@@H]%27OC([C@@H](CO)O[C@@H]%28OC([C@H](O)CO[C@@H]%29OC([C@@H](CO)O[C@@H]%30OC([C@H](O)CO[C@@H]%31OC([C@@H](CO)O[C@@H]%32OC([C@H](O)CO)[C@H](O)[C@H]%32O)[C@H](O)[C@H]%31O)[C@H](O)[C@H]%30O)[C@H](O)[C@H]%29O)[C@H](O)[C@H]%28O)[C@H](O)[C@H]%27O)[C@H](O)[C@H]%26O)[C@H](O)[C@H]%25O)[C@H](O)[C@H]%24O)[C@H](O)[C@H]%23O)[C@H](O)[C@H]%22O)[C@H](O)[C@H]%21O)[C@H](O)[C@H]%20O)[C@H](O)[C@H]%19O)[C@H](O)[C@H]%18O)[C@H](O)[C@H]%17O)[C@H](O)[C@H]%16O)[C@H](O)[C@H]%15O)O%14)[C@H](O)[C@H]%13O)[C@H](O)[C@H]%12O)[C@H](O)[C@H]%11O)OC%11O[C@H](COC%12O[C@H](COC%13O[C@H](COC%14O[C@H](COC%15O[C@H](COC%16O[C@H](COC%17O[C@H](COC%18O[C@H](COC%19O[C@H](COC%20O[C@H](COC%21O[C@H](COC%22O[C@H](COC%23O[C@H](COC%24O[C@H](COC%25O[C@H](COC%26O[C@H](COC%27O[C@H](COC%28O[C@H](CO)[C@@H](O)[C@@H]%28O)[C@@H](O)[C@@H]%27O)[C@@H](O)[C@@H]%26O)[C@@H](O)[C@@H]%25O)[C@@H](O)[C@@H]%24O)[C@@H](O)[C@@H]%23O)[C@@H](O)[C@@H]%22O)[C@@H](O)[C@@H]%21O)[C@@H](O)[C@@H]%20O)[C@@H](O)[C@@H]%19O)[C@@H](O)[C@@H]%18O)[C@@H](O)[C@@H]%17O)[C@@H](O)[C@@H]%16O)[C@@H](O)[C@@H]%15O)[C@@H](O)[C@@H]%14O)[C@@H](O)[C@@H]%13O)[C@@H](O)[C@@H]%12O)[C@@H](O)[C@@H]%11O)[C@H](O)[C@H]%10O)[C@H](O)[C@H]9O)OC9O[C@H](COC%10O[C@H](COC%11O[C@H](COC%12O[C@H](COC%13O[C@H](COC%14O[C@H](COC%15O[C@H](COC%16O[C@H](COC%17O[C@H](COC%18O[C@H](COC%19O[C@H](COC%20O[C@H](COC%21O[C@H](COC%22O[C@H](COC%23O[C@H](COC%24O[C@H](COC%25O[C@H](COC%26O[C@H](CO)[C@@H](O)[C@@H]%26O)[C@@H](O)[C@@H]%25O)[C@@H](O)[C@@H]%24O)[C@@H](O)[C@@H]%23O)[C@@H](O)[C@@H]%22O)[C@@H](O)[C@@H]%21O)[C@@H](O)[C@@H]%20O)[C@@H](O)[C@@H]%19O)[C@@H](O)[C@@H]%18O)[C@@H](O)[C@@H]%17O)[C@@H](O)[C@@H]%16O)[C@@H](O)[C@@H]%15O)[C@@H](O)[C@@H]%14O)[C@@H](O)[C@@H]%13O)[C@@H](O)[C@@H]%12O)[C@@H](O)[C@@H]%11O)[C@@H](O)[C@@H]%10O)[C@@H](O)[C@@H]9O)[C@H](O)[C@H]8O)[C@H](O)[C@H]7O)OC7O[C@H](COC8O[C@H](COC9O[C@H](COC%10O[C@H](COC%11O[C@H](COC%12O[C@H](COC%13O[C@H](COC%14O[C@H](COC%15O[C@H](COC%16O[C@H](COC%17O[C@H](COC%18O[C@H](COC%19O[C@H](COC%20O[C@H](COC%21O[C@H](COC%22O[C@H](COC%23O[C@H](COC%24O[C@H](CO)[C@@H](O)[C@@H]%24O)[C@@H](O)[C@@H]%23O)[C@@H](O)[C@@H]%22O)[C@@H](O)[C@@H]%21O)[C@@H](O)[C@@H]%20O)[C@@H](O)[C@@H]%19O)[C@@H](O)[C@@H]%18O)[C@@H](O)[C@@H]%17O)[C@@H](O)[C@@H]%16O)[C@@H](O)[C@@H]%15O)[C@@H](O)[C@@H]%14O)[C@@H](O)[C@@H]%13O)[C@@H](O)[C@@H]%12O)[C@@H](OC%12O[C@H](CO)[C@@H](O)[C@@H]%12O)[C@@H]%11O)[C@@H](O)[C@@H]%10O)[C@@H](O)[C@@H]9O)[C@@H](O)[C@@H]8O)[C@@H](O)[C@@H]7O)[C@H](O)[C@H]6O)[C@H](O)[C@H]5O)[C@H](O)[C@H]4O)[C@H](O)[C@H]3O)[C@@H](O)[C@H]2O)[C@H](O)[C@H]1N=C(C)[O-]
- trans,octa-cis-decaprenyl phosphate (MNXM1371455; chebi:65079), C50H81O4P, charge -2, SMILES CC(C)=CCC/C(C)=C/CC/C(C)=C\CC/C(C)=C\CC/C(C)=C\CC/C(C)=C\CC/C(C)=C\CC/C(C)=C\CC/C(C)=C\CC/C(C)=C\COP(=O)([O-])[O-]
- trans,octa-cis-decaprenylphospho-beta-D-arabinofuranose (MNXM1372587; chebi:65066), C55H90O8P, charge -1, SMILES CC(C)=CCC/C(C)=C/CC/C(C)=C\CC/C(C)=C\CC/C(C)=C\CC/C(C)=C\CC/C(C)=C\CC/C(C)=C\CC/C(C)=C\CC/C(C)=C\COP(=O)([O-])O[C@@H]1O[C@H](CO)[C@@H](O)[C@@H]1O
- (Araf)48(Galf)30-Rha-GlcNAc-P-P-C50 (MNXM727397; metacycM:CPD-12063), C519H842NO386P2, charge -3, SMILES C/C=C(/C)CC/C=C(/C)CC/C=C(/C)CC/C=C(/C)CC/C=C(/C)CC/C=C(/C)CC/C=C(/C)CC/C=C(/C)CC/C=C(\C)CC/C=C(\C)COP(=O)([O-])OP(=O)(O)O[C@@H]1O[C@H](CO)[C@@H](O[C@@H]2O[C@@H](C)[C@H](O[C@@H]3OC([C@@H](CO)O[C@@H]4OC([C@H](O)CO[C@@H]5OC([C@@H](CO)O[C@@H]6OC([C@@H](CO[C@@H]7OC([C@@H](CO)O[C@@H]8OC([C@@H](CO[C@@H]9OC([C@@H](CO)O[C@@H]%10OC([C@@H](CO[C@@H]%11OC([C@@H](CO)O[C@@H]%12OC([C@H](O)CO[C@@H]%13OC([C@@H](CO)OC%14=C([O-])[C@@H](O)C([C@H](O)CO[C@@H]%15OC([C@@H](CO)O[C@@H]%16OC([C@H](O)CO[C@@H]%17OC([C@@H](CO)O[C@@H]%18OC([C@H](O)CO[C@@H]%19OC([C@@H](CO)O[C@@H]%20OC([C@H](O)CO[C@@H]%21OC([C@H](CO)O[C@@H]%22OC([C@H](O)CO[C@@H]%23OC([C@@H](CO)O[C@@H]%24OC([C@H](O)CO[C@@H]%25OC([C@@H](CO)O[C@@H]%26OC([C@H](O)CO[C@@H]%27OC([C@@H](CO)O[C@@H]%28OC([C@H](O)CO[C@@H]%29OC([C@@H](CO)O[C@@H]%30OC([C@H](O)CO[C@@H]%31OC([C@@H](CO)O[C@@H]%32OC([C@H](O)CO)[C@H](O)[C@H]%32O)[C@H](O)[C@H]%31O)[C@H](O)[C@H]%30O)[C@H](O)[C@H]%29O)[C@H](O)[C@H]%28O)[C@H](O)[C@H]%27O)[C@H](O)[C@H]%26O)[C@H](O)[C@H]%25O)[C@H](O)[C@H]%24O)[C@H](O)[C@H]%23O)[C@H](O)[C@H]%22O)[C@H](O)[C@H]%21O)[C@H](O)[C@H]%20O)[C@H](O)[C@H]%19O)[C@H](O)[C@H]%18O)[C@H](O)[C@H]%17O)[C@H](O)[C@H]%16O)[C@H](O)[C@H]%15O)O%14)[C@H](O)[C@H]%13O)[C@H](O)[C@H]%12O)[C@H](O)[C@H]%11O)OC%11O[C@H](COC%12O[C@H](COC%13O[C@H](COC%14O[C@H](COC%15O[C@H](COC%16O[C@H](COC%17O[C@H](COC%18O[C@H](COC%19O[C@H](COC%20O[C@H](COC%21O[C@H](COC%22O[C@H](COC%23O[C@H](COC%24O[C@H](COC%25O[C@H](COC%26O[C@H](COC%27O[C@H](COC%28O[C@H](CO)[C@@H](O)[C@@H]%28O)[C@@H](O)[C@@H]%27O)[C@@H](O)[C@@H]%26O)[C@@H](O)[C@@H]%25O)[C@@H](O)[C@@H]%24O)[C@@H](O)[C@@H]%23O)[C@@H](O)[C@@H]%22O)[C@@H](O)[C@@H]%21O)[C@@H](O)[C@@H]%20O)[C@@H](O)[C@@H]%19O)[C@@H](O)[C@@H]%18O)[C@@H](O)[C@@H]%17O)[C@@H](O)[C@@H]%16O)[C@@H](O)[C@@H]%15O)[C@@H](O)[C@@H]%14O)[C@@H](O)[C@@H]%13O)[C@@H](O)[C@@H]%12O)[C@@H](O)[C@@H]%11O)[C@H](O)[C@H]%10O)[C@H](O)[C@H]9O)OC9O[C@H](COC%10O[C@H](COC%11O[C@H](COC%12O[C@H](COC%13O[C@H](COC%14O[C@H](COC%15O[C@H](COC%16O[C@H](COC%17O[C@H](COC%18O[C@H](COC%19O[C@H](COC%20O[C@H](COC%21O[C@H](COC%22O[C@H](COC%23O[C@H](COC%24O[C@H](COC%25O[C@H](COC%26O[C@H](CO)[C@@H](O)[C@@H]%26O)[C@@H](O)[C@@H]%25O)[C@@H](O)[C@@H]%24O)[C@@H](O)[C@@H]%23O)[C@@H](O)[C@@H]%22O)[C@@H](O)[C@@H]%21O)[C@@H](O)[C@@H]%20O)[C@@H](O)[C@@H]%19O)[C@@H](O)[C@@H]%18O)[C@@H](O)[C@@H]%17O)[C@@H](O)[C@@H]%16O)[C@@H](O)[C@@H]%15O)[C@@H](O)[C@@H]%14O)[C@@H](O)[C@@H]%13O)[C@@H](O)[C@@H]%12O)[C@@H](O)[C@@H]%11O)[C@@H](O)[C@@H]%10O)[C@@H](O)[C@@H]9O)[C@H](O)[C@H]8O)[C@H](O)[C@H]7O)OC7O[C@H](COC8O[C@H](COC9O[C@H](COC%10O[C@H](COC%11O[C@H](COC%12O[C@H](COC%13O[C@H](COC%14O[C@H](COC%15O[C@H](COC%16O[C@H](COC%17O[C@H](COC%18O[C@H](COC%19O[C@H](COC%20O[C@H](COC%21O[C@H](COC%22O[C@H](COC%23O[C@H](COC%24O[C@H](CO)[C@@H](O)[C@@H]%24O)[C@@H](O)[C@@H]%23O)[C@@H](O)[C@@H]%22O)[C@@H](O)[C@@H]%21O)[C@@H](O)[C@@H]%20O)[C@@H](O)[C@@H]%19O)[C@@H](O)[C@@H]%18O)[C@@H](O)[C@@H]%17O)[C@@H](O)[C@@H]%16O)[C@@H](O)[C@@H]%15O)[C@@H](O)[C@@H]%14O)[C@@H](O)[C@@H]%13O)[C@@H](O)[C@@H]%12O)[C@@H](OC%12O[C@H](CO)[C@@H](O)[C@@H]%12O)[C@@H]%11O)[C@@H](O)[C@@H]%10O)[C@@H](O)[C@@H]9O)[C@@H](O)[C@@H]8O)[C@@H](O)[C@@H]7O)[C@H](O)[C@H]6O)[C@H](O)[C@H]5O)[C@H](O)[C@H]4O)[C@H](O)[C@H]3O)[C@@H](O)[C@H]2O)[C@H](O)[C@H]1N=C(C)[O-]

The same reaction in each source database:
- MetaCyc RXN-21427: (Araf)48(Galf)30-Rha-GlcNAc-P-P-C50 + 3 trans,octacis-decaprenylphospho-beta-D-arabinofuranose => (Araf)51(Galf)30-Rha-GlcNAc-P-P-C50 + 3 trans,octacis-decaprenyl phosphate + 3 H+
